LINC00840 (Homo sapiens): relations recorded in Comparative Toxicogenomics Database

LINC00840 is affected by Aflatoxin B2 alpha [PMID 30157460]; benzo[a]pyrene [PMID 30157460].